MNXR192950: reaction in the MetaNetX namespace

Reaction: patellamide C precursor peptide containing azoline residues (MNXM1134064) + H2O (WATER) = patellamide C precursor peptide lacking leader peptide (MNXM1134068) + C-terminal proteinogenic amino-acid residue (MNXM729060)
Mass and charge balanced.
Compounds:
- patellamide C precursor peptide containing azoline residues (MNXM1134064; metacycM:CPD-22787), C41H54N10O8S2*4, charge 0, SMILES [*]N[C@@H]([*])C(=O)N[C@H](C1=N[C@H](C(=O)N[C@@H](C)C2=N[C@H](C(=O)N[C@H](C3=N[C@H](C(=O)N[C@@H](CC4=CC=CC=C4)C4=N[C@H](C(=O)N[C@@H]([*])C([*])=O)CS4)[C@@H](C)O3)[C@@H](C)CC)CS2)[C@@H](C)O1)C(C)C
- H2O (WATER; mnx:WATER), H2O, charge 0, SMILES [H]O[H]
- patellamide C precursor peptide lacking leader peptide (MNXM1134068; metacycM:CPD-22795), C39H54N9O7S2*2, charge 1, SMILES [*]C(=O)[C@H]([*])NC(=O)[C@@H]1CSC([C@H](CC2=CC=CC=C2)NC(=O)[C@H]2N=C([C@@H](NC(=O)[C@@H]3CSC([C@H](C)NC(=O)[C@H]4N=C([C@@H]([NH3+])C(C)C)O[C@@H]4C)=N3)[C@@H](C)CC)O[C@@H]2C)=N1
- C-terminal proteinogenic amino-acid residue (MNXM729060; chebi:90782), C2H2NO2*2, charge -1, SMILES [*]N[C@@H]([*])C(=O)[O-]

The same reaction in each source database:
- MetaCyc RXN-21197: patellamide C precursor peptide containing azoline residues + H2O => patellamide C precursor peptide lacking leader peptide + a peptide
